Toxaphene
Gallus gallus, Comparative Toxicogenomics Database, MeSH D014112

Interactions in context:
- Toxaphene results in decreased stability of and results in increased degradation of APOV1 mRNA (PMID 9260869)
- Toxaphene inhibits the reaction [Testosterone binds to AR protein] (PMID 2053848)
- Toxaphene inhibits the reaction [Progesterone binds to PGR protein] (PMID 2053848)
